# FGFR3 (fibroblast growth factor receptor 3)

Organism: Homo sapiens
Source: iPTMnet

Substrates (phosphorylation sites) (5):
- FGFR3 (fibroblast growth factor receptor 3): Y577 (HPRD); Y647 (HPRD); Y648 (HPRD); Y724 (HPRD); Y760 (HPRD); Y770 (HPRD); Y465 (HPRD); Y535 (HPRD); Y536 (HPRD); Y612 (HPRD); Y658 (HPRD); Y577 (SIGNOR); Y647 (SIGNOR); Y648 (SIGNOR); Y724 (SIGNOR); Y760 (SIGNOR); Y770 (SIGNOR); Y647 (UniProt); Y648 (UniProt); Y724 (UniProt); Y760 (UniProt); PMID 11294897, 19901323, 8754806, 19286672
- PTEN (phosphatase and tensin homolog): Y240 (SIGNOR); PMID 22891331
- RPS6KA3 (ribosomal protein S6 kinase A3): Y529 (neXtProt); Y529 (RLIMS-P); Y707 (RLIMS-P); PMID 17785202, 19223461
- STAT1 (signal transducer and activator of transcription 1): Y701 (HPRD); Y701 (SIGNOR); PMID 10918587, 11294897, 11839738, 12637327, 12817007, 15322115, 7543024, 7657660, 7690989
- STAT3 (signal transducer and activator of transcription 3): Y705 (HPRD); Y704 (HPRD); Y705 (SIGNOR); PMID 10918587, 11294897, 11350938, 11940572, 12244095, 12576423, 12626508, 14551213, 16497976, 17016520, 17389395, 19901323 and 1 more
